Reaction: N-acetyl-D-glucosamine (MNXM1105935) + sulfate (MNXM58) + Keratan sulfate I, degradation product 11 (MNXM8785) = Keratan sulfate I, degradation product 9 (MNXM8806) + 2 H2O (WATER)
Not balanced or not checked.
Compounds:
- N-acetyl-D-glucosamine (MNXM1105935; chebi:506227), C8H15NO6, charge 0, SMILES CC(=O)N[C@H]1C(O)O[C@H](CO)[C@@H](O)[C@@H]1O
- sulfate (MNXM58; chebi:16189), O4S, charge -2, SMILES O=S(=O)([O-])[O-]
- Keratan sulfate I, degradation product 11 (MNXM8785; biggM:ksi_deg11)
- Keratan sulfate I, degradation product 9 (MNXM8806; biggM:ksi_deg9)
- H2O (WATER; mnx:WATER), H2O, charge 0, SMILES [H]O[H]

The same reaction in each source database:
- BiGG: N-Acetyl-D-glucosamine + H+ + Keratan sulfate I, degradation product 11 + Sulfate = 2 H2O H2O + Keratan sulfate I, degradation product 9

Names: Beta-N-acetylhexosaminidase A, lysosomal

Source identifiers: BiGG NACHEXA10ly
MetaNetX MNXR101836
